MNXR163449: nitric-oxide synthase (flavodoxin)

Reaction: N(omega)-hydroxy-L-arginine (MNXM1371096) + Oxidized flavodoxin (MNXM727219) + H2O (WATER) = Reduced flavodoxin (MNXM727503) + O2 (MNXM735438) + L-arginine (MNXM739527)
Not balanced or not checked.
EC numbers: 1.14.14.47 (nitric-oxide synthase (flavodoxin))

The same reaction in each source database:
- KEGG R11712: 2 L-Arginine + 2 Reduced flavodoxin + 2 Oxygen <=> 2 N(omega)-Hydroxyarginine + 2 Oxidized flavodoxin + 2 H2O
